Relations of Homo sapiens DDX60 in Comparative Toxicogenomics Database, through Pathway Commons
Pathway Commons computed the links between genes from records about chemicals. Many just mean that two genes share a chemical or a treatment in the cited papers.

DDX60 has its expression controlled by NOG [PMID 27188386]; PPARA [PMID 19710929]; TGFB1 [PMID 30165855].
DDX60 has its state changed by AQP7 [PMID 11972053, 32406909]; AQP9 [PMID 11972053, 19341753, 32406909]; AS3MT [PMID 28537708, 32406909]; CTSL [PMID 23968587, 32406909]; GSTO1 [PMID 16930657, 32406909]; PNP [PMID 12928150, 19248796, 32406909]; SLCO1B1 [PMID 16479312, 32406909].
DDX60 is affected by (-)-demecolcine [PMID 23649840]; (-)-epigallocatechin 3-gallate [PMID 22079256, 32512070]; 17beta-estradiol [PMID 19484750, 19619570, 21185374, 30165855]; 2,2',4,4'-Tetrabromodiphenyl ether [PMID 31675489]; 2,3,7,8-tetrachlorodibenzodioxine [PMID 16704738, 19619570]; 2,4,6-tribromophenol [PMID 31675489]; 3,3',5,5'-tetrabromobisphenol A [PMID 31675489]; 4,4'-sulfonyldiphenol [PMID 31601247]; BKM120 [PMID 36139627]; Copper [PMID 24690739]; Lactic Acid [PMID 30851411]; Licochalcone B [PMID 33647349]; N(alpha)-methyl-L-tryptophan [PMID 31054353]; Resveratrol [PMID 23557933]; S-(1,2-dichlorovinyl)-L-cysteine [PMID 35811015]; Vincristine [PMID 23649840]; all-trans-retinoic acid [PMID 33167477]; alpha phellandrene [PMID 25075043]; antimycin A [PMID 33512557]; aristolochic acid A [PMID 33212167]; arsenite(3-) [PMID 32406909]; benzo[a]pyrene [PMID 27901495, 32717239]; bisphenol A [PMID 29275510]; chromium(6+) [PMID 30690063]; cisplatin [PMID 27392435].
DDX60 is affected by cyclosporin A [PMID 27989131]; decabromodiphenyl ether [PMID 31675489]; disulfiram [PMID 24690739]; dorsomorphin [PMID 27188386]; doxorubicin [PMID 29803840]; ethyl methanesulfonate [PMID 23649840]; hydroquinone [PMID 31256213]; lipopolysaccharide [PMID 35811015]; methylmercury chloride [PMID 19465457, 28001369]; nickel atom [PMID 23195993, 24768652, 25583101]; paracetamol [PMID 21420995, 22230336]; perfluorooctanoic acid [PMID 37738295]; phenylmercury acetate [PMID 27188386]; pirinixic acid [PMID 19710929]; potassium chromate [PMID 22079256, 22714537]; rotenone [PMID 33512557]; silicon dioxide [PMID 22300531, 25351596]; sodium arsenite [PMID 28589171, 34032870]; sodium dodecyl sulfate [PMID 31734321]; sotorasib [PMID 36139627]; tebufenpyrad [PMID 33512557]; temozolomide [PMID 31758290]; trametinib [PMID 36139627]; trichostatin A [PMID 24935251]; valproic acid [PMID 23179753, 24935251, 25192806, 28001369].
DDX60 is in a complex with G3BP1.